Reaction: 75 Glucomannan (n=4 repeat units, glc beta-1,4 man) (MNXM146569) + 50 Glucomannan (n=6 repeat units, glc beta-1,4 man) (MNXM146570) = Glucomannan (n=600 repeat units, glc beta-1,4 man) (MNXM147115) + 124 H2O (WATER)
Not balanced or not checked.
Compounds:
- Glucomannan (n=4 repeat units, glc beta-1,4 man) (MNXM146569; biggM:glcman4)
- Glucomannan (n=6 repeat units, glc beta-1,4 man) (MNXM146570; biggM:glcman6)
- Glucomannan (n=600 repeat units, glc beta-1,4 man) (MNXM147115; biggM:glcman600)
- H2O (WATER; mnx:WATER), H2O, charge 0, SMILES [H]O[H]

The same reaction in each source database:
- BiGG: 75 Glucomannan (n=4 repeat units, glc beta-1,4 man) + 50 Glucomannan (n=6 repeat units, glc beta-1,4 man) = 124 H2O H2O + Glucomannan (n=600 repeat units, glc beta-1,4 man)

Names: Hydrolysis of glucomannan (extracellular)

Source identifiers: BiGG GLCMAN600c_e
MetaNetX MNXR100186
